Pathway: D-tagatose 6-phosphate degradation
Organism: Staphylococcus aureus (strain USA300)

Class: Carbohydrate metabolism

Sub-pathway: D-glyceraldehyde 3-phosphate and glycerone phosphate from D-tagatose 6-phosphate
Step 1 of 2: Tagatose-6-phosphate kinase, gene lacC (SAUSA300_2153), UniProt Q2FET9, EC 2.7.1.144
  D-tagatofuranose 6-phosphate + ATP = D-tagatofuranose 1,6-bisphosphate + ADP + H(+) [RHEA:12420]
  Evidence for the pathway: by sequence model
Step 2 of 2: Tagatose 1,6-diphosphate aldolase, gene lacD (SAUSA300_2152), UniProt Q2FEU0, EC 4.1.2.40
  D-tagatofuranose 1,6-bisphosphate = D-glyceraldehyde 3-phosphate + dihydroxyacetone phosphate [RHEA:22948]
  Evidence for the pathway: by sequence model
